Pathway: L-isoleucine biosynthesis
Organism: Leptospira biflexa serovar Patoc (strain Patoc 1 / ATCC 23582 / Paris)

Class: Amino-acid biosynthesis

Sub-pathway: L-isoleucine from 2-oxobutanoate
Step 2 of 4: Ketol-acid reductoisomerase (NADP(+)), gene ilvC (LEPBI_I0708), UniProt B0SL33, EC 1.1.1.86
  (2R)-2,3-dihydroxy-3-methylbutanoate + NADP(+) = (2S)-2-acetolactate + NADPH + H(+) [RHEA:22068]
  (2R,3R)-2,3-dihydroxy-3-methylpentanoate + NADP(+) = (S)-2-ethyl-2-hydroxy-3-oxobutanoate + NADPH + H(+) [RHEA:13493]
  Cofactors: Mg(2+)
  Function: Involved in the biosynthesis of branched-chain amino acids (BCAA). Catalyzes an alkyl-migration followed by a ketol-acid reduction of (S)-2-acetolactate (S2AL) to yield (R)-2,3-dihydroxy-isovalerate. In the isomerase reaction, S2AL is rearranged via a Mg-dependent methyl migration to produce 3-hydroxy-3-methyl-2-ketobutyrate (HMKB). In the reductase reaction, this 2-ketoacid undergoes a metal-dependent reduction by NADPH to yield (R)-2,3-dihydroxy-isovalerate.
  Evidence for the pathway: by sequence model
